[ribosomal protein uS12]-(3S)-3-hydroxy-L-proline (cpd42554) in ModelSEED biochemistry

Formed in:
- O2 + 2-Oxoglutarate + [ribosomal protein uS12]-L-proline <=> CO2 + Succinate + [ribosomal protein uS12]-(3S)-3-hydroxy-L-proline (rxn53644)
Consumed in:
- O2 + 2-Oxoglutarate + [ribosomal protein uS12]-(3S)-3-hydroxy-L-proline <=> CO2 + Succinate + [ribosomal protein uS12]-(3S)-3,4-dihydroxy-L-proline (rxn53645)